# IL19
Type: protein
Organism: Homo sapiens
Identifier: Q9UHD0
Protein name: Interleukin-19

Targets:
- IL19 up-regulates IL20RA by binding. PMID 11564763
- IL19 up-regulates IL20RB by binding. PMID 17208301